Organism: Pseudomonas aeruginosa PAO1
Location: Cytoplasmic
General function: translation
Specific function: structural constituent of ribosome, RNA binding

Gene Ontology:
Component: intracellular; ribosome
Function: structural constituent of ribosome; RNA binding
Process: translation

Protein: 30S ribosomal protein S20 (rpsT, PA4563)